Operon: sfsB
Species: Escherichia coli K-12 MG1655
Database: RegulonDB 14.5
Location: 3334909-3335187, forward strand
Promoter sequences: the transcription start is the capital letter

Genes in order:
1. sfsB (b3188): putative transcriptional regulator SfsB

Transcription units:
- sfsB, from promoter sfsBp, start -51 from sfsB, sequence attcacactctttacaggaactttttagagcaataggccatcaggagtatagtgatgctcGacagaagaagtgttctgaat; activated by RcsB-BglJ. Weak evidence.
